Target: LTB
Organism: Homo sapiens
Identifier: Q06643
Protein name: Lymphotoxin-beta

Regulation collected from pathway and interaction resources:
- LTBR (Tumor necrosis factor receptor superfamily member 3) acts on LTB [HINT, HPRD, InnateDB, Ramilowski2015; PMID 8171323, 24248355, 7916655]
- EGR1 (Early growth response protein 1) induces transcription of LTB [CytReg, ExTRI, RegNetwork, TRED, TRRUST, DoRothEA confidence A; PMID 15910501, 8786306]
- NFKB1 complex induces transcription of LTB [CytReg, ExTRI; PMID 15910501, 8786306]
- NFKB1 (Nuclear factor NF-kappa-B p105 subunit) induces transcription of LTB [CytReg, ENCODE-proximal, ExTRI, RegNetwork, TRED, DoRothEA confidence D; PMID 22742857, 8786306]
- NFKB1+NFKB2 complex induces transcription of LTB [CytReg, ExTRI; PMID 15910501, 8786306]
- NFKB1+REL complex induces transcription of LTB [CytReg, ExTRI; PMID 15910501, 8786306]
- NFKB1+RELA complex induces transcription of LTB [CytReg, ExTRI; PMID 15910501, 8786306]
- NFKB1+RELB complex induces transcription of LTB [CytReg, ExTRI; PMID 15910501, 8786306]
- NFKB2 complex induces transcription of LTB [CytReg, ExTRI; PMID 15910501, 8786306]
- NFKB2+REL complex induces transcription of LTB [CytReg, ExTRI; PMID 15910501, 8786306]
- NFKB2+RELA complex induces transcription of LTB [CytReg, ExTRI; PMID 15910501, 8786306]
- NFKB2+RELB complex induces transcription of LTB [CytReg, ExTRI; PMID 15910501, 8786306]
- REL complex induces transcription of LTB [CytReg, ExTRI; PMID 15910501, 8786306]
- RELA complex induces transcription of LTB [CytReg, ExTRI; PMID 15910501, 8786306]
- RELA (Transcription factor p65) induces transcription of LTB [CytReg, ExTRI; PMID 22742857, 8786306]
- RELA+RELB complex induces transcription of LTB [CytReg, ExTRI; PMID 15910501, 8786306]
- RELB complex induces transcription of LTB [CytReg, ExTRI; PMID 15910501, 8786306]
- REL+RELA complex induces transcription of LTB [CytReg, ExTRI; PMID 15910501, 8786306]
- REL+RELB complex induces transcription of LTB [CytReg, ExTRI; PMID 15910501, 8786306]
- CREB1 (Cyclic AMP-responsive element-binding protein 1) induces transcription of LTB [NTNU.Curated; PMID 21248773]
- ETS1 (Protein C-ets-1) induces transcription of LTB [ExTRI, NTNU.Curated, PAZAR, RegNetwork, TRED, DoRothEA confidence A; PMID 22742857]
- FOXP3 (Forkhead box protein P3) regulates transcription of LTB [HTRIdb; PMID 20554955]
- MYC (Myc proto-oncogene protein) induces transcription of LTB [DoRothEA-A, HTRI, HTRIdb, RegNetwork, TRED, DoRothEA confidence A; PMID 12695333]
- NFAT5 (Nuclear factor of activated T-cells 5) induces transcription of LTB [GEREDB, TRRUST, DoRothEA confidence D; PMID 11485737]
- YY1 (Transcriptional repressor protein YY1) induces transcription of LTB [ExTRI, NTNU.Curated; PMID 21248773]
- Binding partners, no direction known: LTA [BioGRID, DIP, HINT, HPRD, InnateDB; PMID 9235946, 9317127, 8621492, 24248355, 7995952, 7916655, 8171323]; LTB [HINT, HPRD; PMID 24248355, 7995952]; TNFSF14 [HPRD, SPIKE; PMID 10318773, 17145710]

Intercellular roles and location: adhesion, cell adhesion, cell surface, cell surface ligand, extracellular, intracellular, ligand, plasma membrane, secreted, transmembrane, transmembrane predicted
SIGNOR pathways: NF-KB Non Canonical